Caspase-1-dependent and -independent pyroptosis
Lytic Cell Death in Metabolic Liver Disease. Jérémie Gautheron, et al. J Hepatol. ;73(2):394-408. PMC7371520, F2

Caspase-1-dependent pyroptosis requires activation of the canonical inflammasomes, including NLRP1b, NLRP3, NLRC4, AIM2 and Pyrin. The NLRs are characterized by the combined presence of a nucleotide-binding and oligomerization domain (NACHT) and a variable number of LRRs. They also contain either a caspase recruitment domain (CARD) or pyrin domain (PYD) in their amino-terminus. The AIM2 protein is composed of a N-terminal PYD and a C-terminal DNA-binding HIN200 domain. The pyrin protein has a N-terminal PYD, a bZIP transcription factor domain, a B-box, a coiled-coil, and a C-terminal B30.2 domain. NLRP1b and NLRC4 recruit caspase-1 via their CARD domain, and the bipartite PYD-CARD adaptor protein ASC is required for assembly of the AIM2, NLRP3 and pyrin inflammasomes. The pyrin protein also binds directly to caspase-1 via its B30.2 domain. Caspase-1-independent pyroptosis requires the activation of caspase-11, which recognizes cytosolic LPS and cleaves GSDMD to initiate pyroptosis. In this pathway, GSDMDNT also activates the NLRP3 inflammasome and thereby caspase-1-dependent maturation of IL-1β and IL-18. Caspase-3-dependent pyroptosis requires the activation of Gasdermin E (GSDME). Caspase-3 can be activated by the mitochondrial and death receptor pathway. Active caspase-3 cleaves GSDME, to produce GSDME N-fragments (GSDMENT), which then forms pores in the plasma membrane.

Candidate Homo sapiens genes, from OCR of the figure and alias matching: RHO, GSDMD, AIM2, IL1B, GSDME
Candidate Mus musculus genes, from OCR of the figure and alias matching: Rho, Gsdmd, Aim2, Gsdme
